Reactions and enzymes of one metabolic pathway
1. glycerol + NAD+ = glycerone + NADH + H+
   enzyme:  (EC 1.1.1); alcohol dehydrogenase (EC 1.1.1.1) [Homo sapiens ADH1A, ADH1B, ADH1C, ADH6, ADH7, ADH5; Mus musculus Adh1, Adh7, Adh5; Saccharomyces cerevisiae S288C ADH1, ADH2, ADH3, ADH4, ADH5, SFA1; Escherichia coli K-12 yiaY, adhE, adhP, eutG, frmA; Arabidopsis thaliana ADH1, At1g22430, At1g22440, At1g32780, At1g64710, At4g22110, At5g24760, At5g42250, ADH2]; D-arabinitol 4-dehydrogenase (EC 1.1.1.11); L-iditol 2-dehydrogenase (EC 1.1.1.14) [Homo sapiens SORD; Mus musculus Sord; Bacillus subtilis subsp. subtilis str. 168 gutB]; glycerol 2-dehydrogenase (NADP+) (EC 1.1.1.156) [Saccharomyces cerevisiae S288C GCY1]; 1,3-propanediol dehydrogenase (EC 1.1.1.202); aldose reductase (EC 1.1.1.21) [Homo sapiens AKR1B1; Mus musculus Akr1b7, Akr1b8, Akr1b1; Saccharomyces cerevisiae S288C GRE3]; D-arabinitol dehydrogenase (NADP+) (EC 1.1.1.287); glycerol dehydrogenase (EC 1.1.1.6) [Escherichia coli K-12 gldA]; D-xylulose reductase (EC 1.1.1.9) [Homo sapiens SORD; Mus musculus Sord; Saccharomyces cerevisiae S288C SOR1, SOR2, XYL2; Arabidopsis thaliana SDH; Bacillus subtilis subsp. subtilis str. 168 gutB]; glycerol dehydrogenase (acceptor) (EC 1.1.99.22)
   note: natural substrates
   ids: KEGG R01034; MetaCyc GLYCDEH-RXN,RXN-11708_WOP; SABIO-RK 1322; BRENDA BR47364
2. phosphoenolpyruvate + glycerone = pyruvate + glycerone phosphate
   enzyme: phosphoenolpyruvate-glycerone phosphotransferase (EC 2.7.1.121) [Escherichia coli K-12 dhaK, dhaL, dhaM]
   note: natural substrates
   ids: KEGG R01012; MetaCyc 2.7.1.121-RXN; SABIO-RK 1304; BRENDA BR47735
Gene names in square brackets are Swiss-Prot proteins with that EC number.

Pathway: glycerol degradation V (MetaCyc pathway; reactions matched in BKMS-react)